EC 1.14.99.B6: lytic cellulose monooxygenase (C1-hydroxylating) (BRENDA)
Synonyms: LPMO, LPMO10A, LPMO10B, LPMO9A, lytic polysaccharide monooxygenase, PaGH61A, PaGH61B, PODANS_2_6530, PODANS_7_3160, PsLPMOA, PsLPMOB, Tfu_1268, Tfu_1665